Glutarate biosynthesis via lysine catabolism
Targeting metabolic driving and intermediate influx in lysine catabolism for high-level glutarate production. Wenna Li, et al. Nat Commun. 2019;10:3337. PMC6659618, F1

Glutarate biosynthesis via lysine catabolism. a The Cadaverine pathway (blue color) and the AMV pathway (red color) from lysine to glutarate. b E. coli native pathway for glutarate biosynthesis. Thick arrows indicate gene overexpression. Enzymes: CadA, lysine decarboxylase; DavA, delta-aminovaleramidase; DavB, lysine 2-monooxygenase; GabD, succinate-semialdehyde dehydrogenase; GabT, 4-aminobutyrate-2-oxoglutarate transaminase; PatA, putrescine aminotransferase; PatD, aminobutyraldehyde dehydrogenase. Metabolites: Glu, glutamate; α-KG, α-ketoglutarate; PEP, phosphoenolpyruvate; APAL, 5-aminopentanal; AMV, 5-aminovalerate

Automatic matches of the figure's words to Homo sapiens gene names (unchecked): METTL2B, GNPAT, PAEP, THRA, POTED, NRF1
